The CRY:PER:kinase complex represses transactivation by the BMAL:CLOCK (ARNTL:CLOCK) complex

Organism: Homo sapiens
Source: Reactome R-HSA-9931521

A complex containing Cryptochrome proteins CRY1, CRY2, Period proteins PER1, PER2, PER3, and kinases CSNK1D and/or CSNK1E binds a heterodimer containing phosphorylated CLOCK and phosphorylated, acetylated BMAL1 bound to E-boxes in the promoters of target genes (inferred from mouse homologs in Griffin et al. 1999, Langmesser et al. 2008, Ye et al. 2011, Ye et al. 2014, Aryal et al. 2017, Cao et al. 2021). This effectively delivers the kinases CSNK1D and/or CSNK1E to the proximity of CLOCK, resulting in further phosphorylation of CLOCK (inferred from mouse homologs in Cao et al. 2021). NPAS2, which acts redundantly with CLOCK, may be similarly phosphorylated. The phosphorylation of CLOCK causes the dissociation of the BMAL1:CLOCK heterodimer from DNA (inferred from mouse homologs in Ye et al. 2014, Chiou et al. 2016, Cao et al. 2021), terminating the diurnal activation of gene expression by BMAL1:CLOCK.
PMID: 21613214, 25228643, 27688755, 18430226, 28886335, 33443219, 32304699, 10531061

Parent pathway: Circadian clock

Steps, following the curated links (steps without a link are placed after those that make their inputs):

(1) p-S-CRY:p-S-PER:CSNK1D,E binds p-S90,Ac-K538-BMAL1:p-2T,3S-CLOCK:target gene
p-S90,Ac-K538-BMAL1:p-T451,T461,S440,S441,S446-CLOCK:target gene + p-S-CRY1:p-S-CRY2:p-S-PER1:p-7S-PER2:p-S-PER3:CSNK1D,E → p-S-CRY:p-S-PER:CSNK1D,E:p-S90,Ac-K538-BMAL1:p-3S,2T-CLOCK:target gene
Location: nucleoplasm
The phosphorylated CRY:PER:kinase complex, containing CRY1, CRY2, PER1, PER2, PER3, and CSNK1D and/or CSNK1E (inferred from mouse homologs), enters the nucleus and binds BMAL1:CLOCK heterodimers bound to E-boxes in circadian regulated target genes (inferred from mouse homologs). Acetylation of BMAL1 enhances the interaction (inferred from mouse homologs). The kinase CSNK1D (and likely CSNK1E), in a complex with CRY and PER proteins, is brought to phosphorylated BMAL1:CLOCK where it further phosphorylates CLOCK, causing dissociation of BMAL1:CLOCK from DNA (inferred from mouse homologs). CRY1, CRY2, and PER2 interact with BMAL1 and PER2 binds CLOCK (inferred from mouse homologs). CRY1 alone is capable of binding BMAL1:CLOCK and repressing transactivation of target genes by BMAL1:CLOCK (inferred from homologs). CRY1 together with PER2 is able to dissociate BMAL1:CLOCK from DNA (inferred from mouse homologs).
Where:
  p-S90,Ac-K538-BMAL1:p-T451,T461,S440,S441,S446-CLOCK:target gene = any of p-S90,Ac-K538-ARNTL:p-T451,T461,S440,S441,S446-CLOCK:MLL1:CRY1 gene, p-S90,Ac-K538-BMAL1:p-T451,T461,S440,S441,S446-CLOCK:CBP:MLL1:CRY2 gene, p-S90,Ac-K538-ARNTL:p-T451,T461,S440,S441,S446-CLOCK:CBP:MLL1:PER1 gene, p-S90,Ac-K538-ARNTL:p-T451,T461,S440,S441,S446-CLOCK:CBP:MLL1:PER2 gene, p-S90,Ac-K538-ARNTL:p-T451,T461,S440,S441,S446-CLOCK:CBP:MLL1:PER3 gene, p-S90,Ac-K538-ARNTL:p-T451,T461,S440,S441,S446-CLOCK:CBP:MLL1:NR1D1 gene, p-S90,Ac-K538-BMAL1:p-T451,T461,S440,S441,S446-CLOCK:RORA gene
  p-S90,Ac-K538-ARNTL:p-T451,T461,S440,S441,S446-CLOCK:MLL1:CRY1 gene = complex of 2 p-S90,Ac-K538-BMAL1:p-T451,T461,S440,S441,S446-CLOCK, CRY1 gene, KMT2A
  p-S90,Ac-K538-BMAL1:p-T451,T461,S440,S441,S446-CLOCK = complex of p-S90,Ac-K538-BMAL1, p-T451,T461,S440,S441,S446-CLOCK
  p-S90,Ac-K538-BMAL1: with O-phospho-L-serine at 90, N6-acetyl-L-lysine at 538
  p-T451,T461,S440,S441,S446-CLOCK: with O-phospho-L-threonine at 451, O-phospho-L-threonine at 461, O-phospho-L-serine at 440, O-phospho-L-serine at 441, O-phospho-L-serine at 446
  p-S90,Ac-K538-BMAL1:p-T451,T461,S440,S441,S446-CLOCK:CBP:MLL1:CRY2 gene = complex of 2 p-S90,Ac-K538-BMAL1:p-T451,T461,S440,S441,S446-CLOCK, CRY2 gene, CREBBP, KMT2A
  p-S90,Ac-K538-ARNTL:p-T451,T461,S440,S441,S446-CLOCK:CBP:MLL1:PER1 gene = complex of 4 p-S90,Ac-K538-BMAL1:p-T451,T461,S440,S441,S446-CLOCK, CREBBP, PER1 gene, KMT2A
  p-S90,Ac-K538-ARNTL:p-T451,T461,S440,S441,S446-CLOCK:CBP:MLL1:PER2 gene = complex of 2 p-S90,Ac-K538-BMAL1:p-T451,T461,S440,S441,S446-CLOCK, CREBBP, PER2 gene, KMT2A
  p-S90,Ac-K538-ARNTL:p-T451,T461,S440,S441,S446-CLOCK:CBP:MLL1:PER3 gene = complex of 3 p-S90,Ac-K538-BMAL1:p-T451,T461,S440,S441,S446-CLOCK, CREBBP, PER3 gene, KMT2A
  p-S90,Ac-K538-ARNTL:p-T451,T461,S440,S441,S446-CLOCK:CBP:MLL1:NR1D1 gene = complex of 2 p-S90,Ac-K538-BMAL1:p-T451,T461,S440,S441,S446-CLOCK, CREBBP, NR1D1 gene, KMT2A
  p-S90,Ac-K538-BMAL1:p-T451,T461,S440,S441,S446-CLOCK:RORA gene = complex of p-S90,Ac-K538-BMAL1:p-T451,T461,S440,S441,S446-CLOCK, RORA gene
  p-S-CRY1:p-S-CRY2:p-S-PER1:p-7S-PER2:p-S-PER3:CSNK1D,E = complex of CSNK1D,CSNK1E, p-CRY2 {O-phospho-L-serine}, p-7S-PER2, p-S-PER3, p-CRY1 {O-phospho-L-serine}, p-S-PER1
  CSNK1D,CSNK1E = any of CSNK1D, CSNK1E
  p-7S-PER2: with O-phospho-L-serine at 396, O-phospho-L-serine at 479, O-phospho-L-serine at 662, O-phospho-L-serine at 665, O-phospho-L-serine at 668, O-phospho-L-serine at 671, O-phospho-L-serine at 674
  p-S-PER3: with O-phospho-L-serine
  p-S-PER1: with O-phospho-L-serine
  p-S-CRY:p-S-PER:CSNK1D,E:p-S90,Ac-K538-BMAL1:p-3S,2T-CLOCK:target gene = complex of p-S90,Ac-K538-BMAL1:p-T451,T461,S440,S441,S446-CLOCK:target gene, p-S-CRY1:p-S-CRY2:p-S-PER1:p-7S-PER2:p-S-PER3:CSNK1D,E
Follows, from another pathway: p-S-CRY:p-S-PER:CSNK1D,E complex translocates from the cytosol to the nucleus (in Phosphorylation and nuclear translocation of the CRY:PER:kinase complex)
Leads to: step 2

(2) CSNK1D,E phosphorylates CLOCK in p-S-CRY:p-S-PER:CSNK1D,E:p-S90,Ac-538-BMAL:p-2T,3S-CLOCK:target gene
ATP + p-S-CRY:p-S-PER:CSNK1D,E:p-S90,Ac-K538-BMAL1:p-3S,2T-CLOCK:target gene → ADP + p-S-CRY:p-S-PER:CSNK1D,E:p-S90,Ac-K538-BMAL1:p-4S,2T-CLOCK:target gene
Location: nucleoplasm
Catalysed by: p-S-CRY:p-S-PER:CSNK1D,E:p-S90,Ac-K538-BMAL1:p-3S,2T-CLOCK:target gene, protein serine/threonine kinase activity (active unit: CSNK1D,CSNK1E) (EC 2.7.11.-)
Cryptochrome (CRY) and Period (PER) proteins form complexes with the kinase CSNK1D (CK1delta) and/or CSNK1E (CK1epsilon) and bind the BMAL1:CLOCK heterodimer at promoters of target genes. The CRY:PER:kinase complex thereby brings CSNK1D and/or CSNK1E into proximity with CLOCK, resulting in the phosphorylation of CLOCK (inferred from mouse homologs).The residues phosphorylated by CSNK1D,E may be serine-38 and serine-42, which are located in the DNA-binding region of CLOCK and are observed to undergo cyclic phosphorylation that causes weakened transactivation and DNA-binding activity of BMAL1:CLOCK (inferred from mouse homologs in Yoshitane et al. 2009).
Where:
  p-S-CRY:p-S-PER:CSNK1D,E:p-S90,Ac-K538-BMAL1:p-4S,2T-CLOCK:target gene = complex of p-S90,Ac-K538-BMAL1:p-4S,2T-CLOCK:Target gene, p-S-CRY1:p-S-CRY2:p-S-PER1:p-7S-PER2:p-S-PER3:CSNK1D,E
  p-S90,Ac-K538-BMAL1:p-4S,2T-CLOCK:Target gene = any of p-S90,Ac-K538-ARNTL:p-S,T451,T461,S440,S441,S446-CLOCK:MLL1:CRY1 gene, p-S90,Ac-K538-BMAL1:p-S,T451,T461,S440,S441,S446-CLOCK:CBP:MLL1:CRY2 gene, p-S90,Ac-K538-ARNTL:p-S,T451,T461,S440,S441,S446-CLOCK:CBP:MLL1:PER1 gene, p-S90,Ac-K538-ARNTL:p-S,T451,T461,S440,S441,S446-CLOCK:CBP:MLL1:PER2 gene, p-S90,Ac-K538-ARNTL:p-S,T451,T461,S440,S441,S446-CLOCK:CBP:MLL1:PER3 gene, p-S90,Ac-K538-ARNTL:p-S,T451,T461,S440,S441,S446-CLOCK:CBP:MLL1:NR1D1 gene, p-S90,Ac-K538-BMAL1:p-S,T451,T461,S440,S441,S446-CLOCK:RORA gene
  p-S90,Ac-K538-ARNTL:p-S,T451,T461,S440,S441,S446-CLOCK:MLL1:CRY1 gene = complex of CRY1 gene, 2 p-S,Ac-BMAL1:p-4S,2T-CLOCK, KMT2A
  p-S,Ac-BMAL1:p-4S,2T-CLOCK = complex of p-S90,Ac-K538-BMAL1, p-S,T451,T461,S440,S441,S446-CLOCK
  p-S,T451,T461,S440,S441,S446-CLOCK: with O-phospho-L-threonine at 451, O-phospho-L-threonine at 461, O-phospho-L-serine at 440, O-phospho-L-serine at 441, O-phospho-L-serine at 446, O-phospho-L-serine
  p-S90,Ac-K538-BMAL1:p-S,T451,T461,S440,S441,S446-CLOCK:CBP:MLL1:CRY2 gene = complex of CRY2 gene, CREBBP, KMT2A, 2 p-S,Ac-BMAL1:p-4S,2T-CLOCK
  p-S90,Ac-K538-ARNTL:p-S,T451,T461,S440,S441,S446-CLOCK:CBP:MLL1:PER1 gene = complex of CREBBP, PER1 gene, 4 p-S,Ac-BMAL1:p-4S,2T-CLOCK, KMT2A
  p-S90,Ac-K538-ARNTL:p-S,T451,T461,S440,S441,S446-CLOCK:CBP:MLL1:PER2 gene = complex of CREBBP, 2 p-S,Ac-BMAL1:p-4S,2T-CLOCK, PER2 gene, KMT2A
  p-S90,Ac-K538-ARNTL:p-S,T451,T461,S440,S441,S446-CLOCK:CBP:MLL1:PER3 gene = complex of CREBBP, PER3 gene, 3 p-S,Ac-BMAL1:p-4S,2T-CLOCK, KMT2A
  p-S90,Ac-K538-ARNTL:p-S,T451,T461,S440,S441,S446-CLOCK:CBP:MLL1:NR1D1 gene = complex of CREBBP, NR1D1 gene, 2 p-S,Ac-BMAL1:p-4S,2T-CLOCK, KMT2A
  p-S90,Ac-K538-BMAL1:p-S,T451,T461,S440,S441,S446-CLOCK:RORA gene = complex of RORA gene, p-S,Ac-BMAL1:p-4S,2T-CLOCK
PMID: 19414601
Leads to: step 3

(3) p-S-CRY:p-S-PER:CSNK1D,E:p-S90,Ac-538-BMAL1:p-4S,2T-CLOCK dissociates from target gene
p-S-CRY:p-S-PER:CSNK1D,E:p-S90,Ac-K538-BMAL1:p-4S,2T-CLOCK:target gene → p-S-CRY:p-S-PER:CSNK1D,E:p-S90,Ac-K538-BMAL1:p-4S,2T-CLOCK + Target gene of BMAL1:CLOCK
Location: nucleoplasm
After phosphorylation of CLOCK by the kinase CSNK1D, the BMAL1:CLOCK heterodimer dissociates from DNA (inferred from mouse homologs). CRY and PER proteins form a complex with CSNK1D, shuttle CSNK1D into the nucleus, and bring CSNK1D into proximity with CLOCK (inferred from mouse homologs). CSNK1E appears to act redundantly with CSNK1D. Notably, after BMAL1:CLOCK dissociates from promoters, some promoters are negatively regulated and some promoters, such as the CRY1 promoter, are positively regulated by residual PER proteins (inferred from mouse homologs in Chiou et al. 2016).
Where:
  p-S-CRY:p-S-PER:CSNK1D,E:p-S90,Ac-K538-BMAL1:p-4S,2T-CLOCK = complex of p-S-CRY1:p-S-CRY2:p-S-PER1:p-7S-PER2:p-S-PER3:CSNK1D,E, p-S,Ac-BMAL1:p-4S,2T-CLOCK
  Target gene of BMAL1:CLOCK = any of CRY1 gene, NR1D1 gene, PER1 gene, PER2 gene, PER3 gene, RORA gene
PMID: 27688755
Leads on, in another pathway, to: FBXL3:CUL1:SKP1:RBX1 ubiquitinylates phosphorylated CRY1,2 (in Degradation of CRY and PER proteins)

(4) CRY proteins stabilize unphosphorylated BMAL1:CLOCK,NPAS2
CRY1,2 + BMAL1:CLOCK,NPAS2 → BMAL1:CLOCK,NPAS2:CRY
Location: cytosol
CRY1 and CRY2 bind the unphosphorylated BMAL1:CLOCK (ARNTL:CLOCK) heterodimer (and by homology the BMAL1:NPAS2 (ARNTL:NPAS2) heterodimer) and prolong its half-life. The unphosphorylated BMAL1:CLOCK heterodimer only weakly activates transcription and is therefore believed to competitively reduce transcription by phosphorylated BMAL1:CLOCK heterodimer. The complex of unphosphorylated BMAL1:CLOCK with CRY may contain additional components and may traffic into the nucleus.
Where:
  CRY1,2 = any of CRY1, CRY2
  BMAL1:CLOCK,NPAS2 = complex of BMAL1, CLOCK,NPAS2
  CLOCK,NPAS2 = any of CLOCK, NPAS2
  BMAL1:CLOCK,NPAS2:CRY = complex of CRY1,2, BMAL1:CLOCK,NPAS2

Participating genes (14): BMAL1, CLOCK, CREBBP, CRY1, CRY2, CSNK1D, CSNK1E, KMT2A, NPAS2, NR1D1, PER1, PER2, PER3, RORA